Automatic matches of the figure's words to Homo sapiens gene names (unchecked): MIR155, SOCS1, TLR2, RHEB, ATG3, GABARAP, BACH1, MT-CO2, FOXO3, TLR4, MYD88

Caption: miRNA regulation of miR-155 upon mycobacterial infection and dual role of miR-155 in the survival of mycobacteria. (A and B) Upon lipomannan stimulation in human monocyte-derived macrophages (MDM) or Mycobacterium tuberculosis infection in human macrophages, miR-155 expression decreases. (C) Expression of miR-155 in macrophages stimulated with ESAT-6 increases and triggers a series of events to increase apoptosis and lead to a reduction of mycobacterial survival. (D) After M. tuberculosis infection in mice, miR-155 expression increases in liver and lungs, which is relevant to the immune response, since mice lacking miR-155 exhibit higher susceptibility and lower survival. (E) Upon Mycobacterium bovis (BCG) infection in macrophages, miR-155 expression increases and triggers a series of events to increase autophagy to reduce mycobacterial survival. (F to H) M. tuberculosis infection of human dendritic cells and murine macrophages or BCG infection of human monocytes promotes miR-155 expression that leads to downregulation of transcription factors that consequently favors the survival of the intracellular pathogens. (I) In mouse experiments, miR-155 expression induced by M. tuberculosis infection or ESAT-6 stimulation promotes Toll-like receptor pathway activation, upregulating the expression of certain cytokines that leads to renal injuries.
Paper: Unraveling the Role of MicroRNAs in Mycobacterium tuberculosis Infection and Disease: Advances and Pitfalls. Cinthya Ruiz-Tagle, et al. Infect Immun. 2020 Mar;88(3):e00649-19. PMC7035921, FIG 3
Pathway figure: miRNA regulation of miR-155 upon mycobacterial infection and dual role of miR-155 in the survival of mycobacteria
